Reaction: L-Xylulose 1-phosphate <-> Glycerone phosphate + Glycolaldehyde (SABIO-RK)
Pathways: Metabolic pathways; Pentose and Glucuronate interconversions
KEGG Reaction: R01785